Automatic matches of the figure's words to Homo sapiens gene names (unchecked): MDH2, ACO1, ACO2

Caption: Metabolic dysfunctions imparted by the N88S seipin mutation. Schematic summary of the interconnected metabolic and cellular defects caused by N88S seipin. The mutation impairs phospholipid and inositol metabolism. Concurrently, cytosolic acetyl-CoA becomes miscompartmentalized due to inefficient mitochondrial import via the carnitine-dependent shuttle, reducing flux into the TCA and glyoxylate cycles. Excess cytosolic acetyl-CoA is redirected into de novo fatty acid synthesis, followed by peroxisomal β-oxidation, establishing a highlighted futile FA synthesis-oxidation cycle that amplifies lipid peroxidation and ROS production. Together, impaired lipid and inositol metabolism, oxidative stress, and misfolded seipin accumulation overwhelm ERAD and UPR pathways, generating a self-reinforcing cycle of ER stress and oxidative damage
Paper: Impaired Acetyl-CoA Compartmentalization Drives a Futile Lipogenic–Oxidative Cycle in N88S Seipinopathy. Vítor Moreira, et al. Cells. 2026 Mar;15(5). PMC12984136, F14
Pathway figure: Metabolic dysfunctions imparted by the N88S seipin mutation
